MNXR135491: reaction in the MetaNetX namespace

Reaction: CMP = CMP-3-deoxy-beta-D-manno-octulosonate
Not balanced or not checked.
Compounds:
- CMP (MNXM1103302; chebi:60377), C9H12N3O8P, charge -2, SMILES NC1=NC(=O)N([C@@H]2O[C@H](COP(=O)([O-])[O-])[C@@H](O)[C@H]2O)C=C1
- CMP-3-deoxy-beta-D-manno-octulosonate (MNXM1364525; chebi:85987), C17H24N3O15P, charge -2, SMILES NC1=NC(=O)N([C@@H]2O[C@H](COP(=O)([O-])O[C@@]3(C(=O)[O-])C[C@@H](O)[C@@H](O)[C@@H]([C@H](O)CO)O3)[C@@H](O)[C@H]2O)C=C1

The same reaction in each source database:
- ModelSEED rxn07094: CMP-KDO = CMP
